MNXR173193: D-xylose:NADP+ 1-oxidoreductase

Reaction: D-xylono-1,5-lactone + H(+) + NADPH = beta-D-xylose + NADP(+)
Mass and charge balanced.
Compounds:
- D-xylono-1,5-lactone (MNXM1737; chebi:15867), C5H8O5, charge 0, SMILES O=C1OC[C@@H](O)[C@H](O)[C@H]1O
- H(+) (MNXM1; mnx:PROTON), H, charge 1, SMILES [H+]
- NADPH (MNXM738702; chebi:57783), C21H26N7O17P3, charge -4, SMILES NC(=O)C1=CN([C@@H]2O[C@H](COP(=O)([O-])OP(=O)([O-])OC[C@H]3O[C@@H](N4C=NC5=C4N=CN=C5N)[C@H](OP(=O)([O-])[O-])[C@@H]3O)[C@@H](O)[C@H]2O)C=CC1
- beta-D-xylose (MNXM5071; chebi:28161), C5H10O5, charge 0, SMILES O[C@@H]1[C@@H](O)[C@H](O)OC[C@H]1O
- NADP(+) (MNXM5; chebi:58349), C21H25N7O17P3, charge -3, SMILES NC(=O)C1=CC=C[N+]([C@@H]2O[C@H](COP(=O)([O-])OP(=O)([O-])OC[C@H]3O[C@@H](N4C=NC5=C4N=CN=C5N)[C@H](OP(=O)([O-])[O-])[C@@H]3O)[C@@H](O)[C@H]2O)=C1
EC numbers: 1.1.1.179 (D-xylose 1-dehydrogenase (NADP(+), D-xylono-1,5-lactone-forming))

The same reaction in each source database:
- ModelSEED rxn15188 (D-xylose:NADP+ 1-oxidoreductase; R01430): NADP + beta-D-Xylose = NADPH + H+ + D-Xylonolactone
